5'-Prenylhomoeriodictyol
KEGG compound C09831
Also called: Sigmoidin B 3'-methyl ether

## Properties
  Formula: C21H22O6
  Exact mass: 370.1416
  Mol weight: 370.3958

## Classification
  Lipids > PK  Polyketides > PK12 Flavonoids > PK1214 Flavanones
  Phytochemical compounds > Flavonoids > Flavonoids > Flavanones

## Cross-references
  CAS: 671781-82-1
  PubChem: 12019
  LIPIDMAPS: LMPK12140439
  KNApSAcK: C00000996
  3DMET: B03310
  NIKKAJI: J2.539.710J
